Pathway: Siderophore biosynthesis
Organism: Ajellomyces capsulatus (Darling's disease fungus) (Histoplasma capsulatum)

Class: Siderophore biosynthesis

Member: Probable dehydratase NIT22, gene NIT22, UniProt B2KWH7, EC 1.-.-.-
  Function: Probable dehydratase; part of the gene cluster that mediates the biosynthesis of hydroxamate-containing siderophores that play a critical role in virulence via intracellular iron acquisition during macrophage infection (PubMed:18404210).
  Evidence for the pathway: curator inference (PMID:18404210)
Member: Nonribosomal peptide synthetase 1, gene NPS1, UniProt B2KWH8, EC 6.3.2.-
  Function: Nonribosomal peptide synthetase; part of the gene cluster that mediates the biosynthesis of hydroxamate-containing siderophores that play a critical role in virulence via intracellular iron acquisition during macrophage infection (PubMed:18404210).
  Evidence for the pathway: curator inference (PMID:18404210)
Member: Oxidoreductase OXR1, gene OXR1, UniProt B2KWH9, EC 1.-.-.-
  Cofactors: 6-hydroxy-FAD
  Function: Oxidoreductase; part of the gene cluster that mediates the biosynthesis of hydroxamate-containing siderophores that play a critical role in virulence via intracellular iron acquisition during macrophage infection (PubMed:18404210).
  Evidence for the pathway: curator inference (PMID:18404210)
Member: Lipid-translocating exporter-like protein RTA1, gene RTA1, UniProt B2KWI0
  Location: Membrane; Multi-pass membrane protein
  Function: Lipid-translocating exporter-like protein; part of the gene cluster that mediates the biosynthesis of hydroxamate-containing siderophores that play a critical role in virulence via intracellular iron acquisition during macrophage infection (PubMed:18404210).
  Evidence for the pathway: curator inference (PMID:18404210)
Member: L-ornithine N(5)-monooxygenase, gene SID1, UniProt B2KWI1, EC 1.14.13.196
  L-ornithine + NADPH + O2 = N(5)-hydroxy-L-ornithine + NADP(+) + H2O [RHEA:41508] PMID:18404210
  L-ornithine + NADH + O2 = N(5)-hydroxy-L-ornithine + NAD(+) + H2O [RHEA:41512] PMID:18404210
  Cofactors: FAD
  Evidence for the pathway: experimental (PMID:18404210)
Member: Hydroxyornithine transacylase SID3, gene SID3, UniProt B2KWI2, EC 2.3.1.-
  Location: Peroxisome
  Function: Hydroxyornithine transacylase; part of the gene cluster that mediates the biosynthesis of hydroxamate-containing siderophores that play a critical role in virulence via intracellular iron acquisition during macrophage infection (PubMed:18404210).
  Evidence for the pathway: curator inference (PMID:18404210)
Member: Acyl-CoA ligase SID4, gene SID4, UniProt B2KWI3, EC 6.2.1.-
  Location: Peroxisome
  Function: Acyl-CoA ligase; part of the gene cluster that mediates the biosynthesis of hydroxamate-containing siderophores that play a critical role in virulence via intracellular iron acquisition during macrophage infection (PubMed:18404210).
  Evidence for the pathway: curator inference (PMID:18404210)
Member: Probable acyltransferase SID5, gene SID5, UniProt B2KWI4, EC 2.3.1.-
  Function: Probable acyltransferase; part of the gene cluster that mediates the biosynthesis of hydroxamate-containing siderophores that play a critical role in virulence via intracellular iron acquisition during macrophage infection (PubMed:18404210).
  Evidence for the pathway: curator inference (PMID:18404210)
